A drug

[Properties]
* Formula: C37H61N2O4. Br
* Exact mass: 676.3815
* Mol weight: 677.79

[Efficacy]
* Neuromuscular blocking agent

[Pathways of the targets]
* Neuroactive ligand-receptor interaction (hsa04080)
* Cholinergic synapse (hsa04725)

[Interactions]
* DDI search

[Class]
* Musculo-skeletal system agent
* DG02029  Muscle relaxant
* DG01696  Peripherally-acting muscle relaxant
* DG03117  Nondepolarizing neuromuscular blocking agent
* DG01742  Quaternary ammonium compound type muscle relaxant

Name of this drug: Rapacuronium bromide (USAN/INN)
KEGG drug D05703
Also called: Raplon (TN)

[Classification]
* Drug groups > Musculo-skeletal system agent > DG02029  Muscle relaxant > DG01696  Peripherally-acting muscle relaxant > DG03117  Nondepolarizing neuromuscular blocking agent
* Drug groups > Musculo-skeletal system agent > DG01742  Quaternary ammonium compound type muscle relaxant
* Target-based classification of drugs > G Protein-coupled receptors > Rhodopsin family > Acetylcholine (muscarinic) > CHRM
* New drug approvals in the USA [br08319.html] > New molecular entities and new therapeutic biological products
* New drug approvals in the USA, Europe and Japan [br08328.html] > Approval dates by FDA, EMA and PMDA

[Cross-references]
* CAS: 156137-99-4
* PubChem: 47207364
* LigandBox: D05703
